Candidate Homo sapiens genes, from OCR of the figure and alias matching: FAR1, FAR2, PEMT
Candidate Mus musculus genes, from OCR of the figure and alias matching: Far1, Far2, ag, Pt, Pemt

Caption: Dietary alkylglycerols can modulate endogenous plasmalogen content. Dietary AKGs can bypass the rate-limiting peroxisomal biosynthetic steps (red pathway). Metabolites are shown in red and black and enzymes are shown in violet. AADHAP-R: alkyl/acyl-DHAP-reductase, AAG3P-AT: alkyl/acyl-glycero-3-phosphate acyltransferase, ADHAP-S: alkyl DHAP synthase, AG kinase: alkylglycerol kinase, CoA: coenzyme A, C-PT: choline phosphotransferase, Δ1-desaturase: plasmanylethanolamine desaturase, DHAP: dihydroxyacetone phosphate, DHAP-AT: DHAP acyltransferase, E-PT: ethanolamine phosphotransferase, FAR-1/2: fatty acyl-CoA reductase 1 or 2, ER: endoplasmic reticulum, GPC: glycerophosphocholine, GPE: glycerophosphoethanolamine; PC: phosphatidylcholine, PE: phosphatidylethanolamine, PEMT: phosphatidylethanolamine N-methyltransferase, PH: phosphohydrolase, PLC: phospholipase C.
Paper: Oral Supplementation of an Alkylglycerol Mix Comprising Different Alkyl Chains Effectively Modulates Multiple Endogenous Plasmalogen Species in Mice. Sudip Paul, et al. Metabolites. 2021 May;11(5):299. PMC8148155, F1
Pathway figure: Oral Supplementation of an Alkylglycerol Mix Comprising Different Alkyl Chains Effectively Modulates Multiple Endogenous Plasmalogen Species in Mice
